Rifampin
Cyprinus carpio, Comparative Toxicogenomics Database, MeSH D012293

Rifampin results in increased expression of mRNA:
- ABCB1, ABCC2, CYP2K19, CYP3A, GSTA1, GSTP1 (PMID 22559005)

Interactions in context:
- Ketoconazole inhibits the reaction [Rifampin results in increased expression of CYP2K19 mRNA] (PMID 22559005)
- Ketoconazole inhibits the reaction [Rifampin results in increased expression of CYP3A mRNA] (PMID 22559005)
